levering2 (SBML model, repository ICB-DCM/solverstudy)

Compartments: Intracellular (size 0.0348); Extracellular (size 1)

Species
- G6P [Intracellular]: symbol species_1; initial 0.0718882; CHEBI:21008
- ATP [Intracellular]: symbol species_10; initial 0.172; CHEBI:15422
- NAD [Intracellular]: symbol species_11; initial 9.99996; CHEBI:15846
- NADH [Intracellular]: symbol species_12; initial 0; CHEBI:16908
- CoA [Intracellular]: symbol species_13; initial 1.00002; CHEBI:15346
- lactate [Intracellular]: symbol species_14; initial 0; CHEBI:24996
- glucose [Intracellular]: symbol species_15; initial 0
- HPr-ser-P [Intracellular]: symbol species_16; initial 0
- HPr [Intracellular]: symbol species_17; initial 0.16
- nadp [Intracellular]: symbol species_18; initial 4.55144
- nadph [Intracellular]: symbol species_19; initial 0
- FBP [Intracellular]: symbol species_2; initial 0.246; CHEBI:28013
- glucose extra [Extracellular]: symbol species_20; initial 8.19196
- lactate_ex [Extracellular]: symbol species_21; initial 2.34; CHEBI:24996
- Pi extra [Extracellular]: symbol species_22; initial 50; CHEBI:18367
- formate [Extracellular]: symbol species_23; initial 0; CHEBI:30751
- ethanol [Extracellular]: symbol species_24; initial 0; CHEBI:16236
- acetate [Extracellular]: symbol species_25; initial 1
- triose-P [Intracellular]: symbol species_3; initial 2.65493; CHEBI:29052; CHEBI:16108
- BPG [Intracellular]: symbol species_4; initial 0; CHEBI:16001
- PEP pool [Intracellular]: symbol species_5; initial 3.10622
- pyruvate [Intracellular]: symbol species_6; initial 8.92966; CHEBI:15361
- acetyl-CoA [Intracellular]: symbol species_7; initial 0; CHEBI:15351
- Pi intra [Intracellular]: symbol species_8; initial 4.13792
- ADP [Intracellular]: symbol species_9; initial 4.828; CHEBI:16761

Reactions
1. pts: glucose extra [Extracellular] + PEP pool [Intracellular] + HPr [Intracellular] => G6P [Intracellular] + pyruvate [Intracellular] + HPr [Intracellular]
   rate = function_1(Vmax, species_17, KmS1, species_5, KmS2, species_20, KmS3, species_17, KmP1, species_6, KmP2, species_1, KmP3)
   with Vmax = 48.5535, KmS1 = 69.6334, KmS2 = 0.593492, KmS3 = 0.000711129, KmP1 = 0.0103466, KmP2 = 82.4459, KmP3 = 0.01
2. ack: ADP [Intracellular] + Pi intra [Intracellular] + acetyl-CoA [Intracellular] => ATP [Intracellular] + CoA [Intracellular] + acetate [Extracellular]
   modifier: FBP [Intracellular] (lowers the rate)
   rate = function_10(KmI, species_2, Vmax, species_7, KmS1, species_8, KmS2, species_9, KmS3, species_25, KmP1, species_13, KmP2, species_10, kmP3)
   with KmI = 95.9885, Vmax = 23.6651, KmS1 = 0.55578, KmS2 = 0.717283, KmS3 = 0.863311, KmP1 = 0.800708, KmP2 = 0.0436744, kmP3 = 21.8726
   KEGG K04072
3. adh: 2 NADH [Intracellular] + acetyl-CoA [Intracellular] => CoA [Intracellular] + 2 NAD [Intracellular] + ethanol [Extracellular]
   modifier: ATP [Intracellular] (lowers the rate)
   rate = function_11(KmI, species_10, Vmax, species_7, KmS1, species_12, KmS2, species_12, species_24, KmP1, species_11, KmP2, species_13, KmP4)
   with KmI = 99.9461, Vmax = 58.8517, KmS1 = 0.000745245, KmS2 = 0.0202223, KmP1 = 3.31391, KmP2 = 0.0114074, KmP4 = 0.0795358
   KEGG K00001
4. atpase: ATP [Intracellular] => Pi intra [Intracellular] + ADP [Intracellular]
   rate = compartment_1 * function_12(species_10, Shalve, V, h)
   with Shalve = 8.15371, V = 60.5877, h = 3
5. Pi transport: Pi extra [Extracellular] <=> Pi intra [Intracellular]
   modifiers: Pi extra [Extracellular], ATP [Intracellular] (lowers the rate)
   rate = function_13(KmI, species_10, species_22, KmA, Vmax, species_22, species_8, KmS, KmP)
   with KmI = 16.289, KmA = 80.4333, Vmax = 0.252356, KmS = 6.84057, KmP = 0.500353
6. gk: ATP [Intracellular] + glucose [Intracellular] => ADP [Intracellular] + G6P [Intracellular]
   modifiers: ADP [Intracellular], G6P [Intracellular]
   rate = compartment_1 * function_14(KmI1, species_1, KmI2, species_9, Vmax, species_15, KmS1, species_10, KmS2, species_1, KmP1, species_9, KmP2)
   with KmI1 = 96.5655, KmI2 = 29.2956, Vmax = 42.6111, KmS1 = 6.09834, KmS2 = 1.97174, KmP1 = 0.0100032, KmP2 = 0.01
   KEGG K00845
7. lac transporter: lactate [Intracellular] => lactate_ex [Extracellular]
   modifier: pyruvate [Intracellular] (lowers the rate)
   rate = function_15(KmI, species_6, Vmax, species_14, KmS, species_21, KmP)
   with KmI = 3.7222, Vmax = 957.681, KmS = 6.1841, KmP = 1.84584
8. glc permease: glucose extra [Extracellular] <=> glucose [Intracellular]
   rate = diffusion(k, species_20, species_15)
   with k = 0.00013213
9. HPr kinase: ATP [Intracellular] + HPr [Intracellular] => ADP [Intracellular] + HPr-ser-P [Intracellular]
   modifiers: FBP [Intracellular] (raises the rate), Pi intra [Intracellular] (lowers the rate)
   rate = compartment_1 * function_16(species_17, KmS1, species_10, KmS2, species_16, KmP1, species_9, KmP2, KmI, species_8, species_2, KmA, Vmax)
   with KmS1 = 0.198387, KmS2 = 0.320338, KmP1 = 16.205, KmP2 = 0.765287, KmI = 2.79646, KmA = 12.1241, Vmax = 75.6
10. HPr phosphatase: HPr-ser-P [Intracellular] => Pi intra [Intracellular] + HPr [Intracellular]
   modifiers: Pi intra [Intracellular], ATP [Intracellular] (lowers the rate)
   rate = compartment_1 * function_17(KmI, species_10, species_8, KmA, Vmax, species_16, KmS, species_17, KmP1, species_8, KmP2)
   with KmI = 5.86785, KmA = 0.13512, Vmax = 121.581, KmS = 8.06926, KmP1 = 17.3915, KmP2 = 9.5632
11. gapn: nadp [Intracellular] + triose-P [Intracellular] => nadph [Intracellular] + PEP pool [Intracellular]
   rate = compartment_1 * function_2(species_3, KmS1, species_18, KmS2, species_5, KmP1, species_19, KmP2, Vmax)
   with KmS1 = 4.27491, KmS2 = 0.039067, KmP1 = 4.92954, KmP2 = 98.9729, Vmax = 2.42483
12. pfk: ATP [Intracellular] + G6P [Intracellular] => ADP [Intracellular] + FBP [Intracellular]
   rate = compartment_1 * function_2(species_1, KmS1, species_10, KmS2, species_2, KmP1, species_9, KmP2, Vmax)
   with KmS1 = 4.75723, KmS2 = 0.299797, KmP1 = 21.3025, KmP2 = 0.429715, Vmax = 8.45855
   KEGG K00850
13. nadph_ox: nadph [Intracellular] => nadp [Intracellular]
   rate = compartment_1 * function_18(Vmax, species_19, KmS, species_18, KmP)
   with Vmax = 78.9633, KmS = 5.1477, KmP = 13.0127
14. PiT_active: ATP [Intracellular] + Pi extra [Extracellular] => ADP [Intracellular] + 2 Pi intra [Intracellular]
   rate = function_19(Vmax, species_22, KmS1, species_10, KmS2, species_9, KmP1, species_8, KmP2)
   with Vmax = 0.0871855, KmS1 = 98.4058, KmS2 = 89.2498, KmP1 = 99.6366, KmP2 = 0.360617
15. fba: FBP [Intracellular] <=> 2 triose-P [Intracellular]
   rate = compartment_1 * function_3(Vmax, species_2, KmS1, Keq, KmP1, species_3, species_3)
   with Vmax = 627.32, KmS1 = 10.9855, Keq = 0.056, KmP1 = 17.99
   KEGG K01624
16. PaseII: G6P [Intracellular] => Pi intra [Intracellular] + glucose [Intracellular]
   modifier: HPr-ser-P [Intracellular] (raises the rate)
   rate = compartment_1 * function_4(species_1, KmS, species_15, KmP1, species_8, KmP2, species_16, KmA, Vmax)
   with KmS = 1.52417, KmP1 = 9.51281, KmP2 = 96.2342, KmA = 0.0254012, Vmax = 0.948695
17. gapdh: Pi intra [Intracellular] + NAD [Intracellular] + triose-P [Intracellular] <=> NADH [Intracellular] + BPG [Intracellular]
   modifier: NADH [Intracellular]
   rate = compartment_1 * function_5(KmI, species_12, Vmax, species_3, KmS1, species_11, KmS2, species_8, KmS3, Keq, KmP1, KmP2, species_4, species_12)
   with KmI = 59.7128, Vmax = 17.9567, KmS1 = 4.00345, KmS2 = 1.56582, KmS3 = 0.438029, Keq = 0.0007, KmP1 = 0.279505, KmP2 = 0.133646
   KEGG K00134
18. eno: ADP [Intracellular] + BPG [Intracellular] <=> ATP [Intracellular] + PEP pool [Intracellular]
   rate = compartment_1 * function_6(Vmax, species_4, KmS1, species_9, KmS2, Keq, KmP1, KmP2, species_5, species_10)
   with Vmax = 21.7206, KmS1 = 0.670465, KmS2 = 0.0332309, Keq = 27.55, KmP1 = 5.11386, KmP2 = 2.81202
   KEGG K01689
19. pyk: ADP [Intracellular] + PEP pool [Intracellular] <=> ATP [Intracellular] + pyruvate [Intracellular]
   modifiers: G6P [Intracellular] (raises the rate), Pi intra [Intracellular] (lowers the rate)
   rate = compartment_1 * function_7(KmI, species_8, species_1, KmA, Vmax, species_5, KmS1, species_9, KmS2, Keq, KmP1, KmP2, species_6, species_10)
   with KmI = 58.7337, KmA = 8.58968, Vmax = 49.3587, KmS1 = 6.72317, KmS2 = 2.28978, Keq = 6500, KmP1 = 6.56443, KmP2 = 33.5038
   KEGG K00873
20. ldh: NADH [Intracellular] + pyruvate [Intracellular] <=> NAD [Intracellular] + lactate [Intracellular]
   modifiers: NAD [Intracellular], Pi intra [Intracellular] (raises the rate), FBP [Intracellular] (raises the rate)
   rate = compartment_1 * function_8(species_2, KmA1, species_8, KmA2, KmI, species_11, Vmax, species_6, KmS1, species_12, KmS2, Keq, KmP1, KmP2, species_14, species_11)
   with KmA1 = 2.08854, KmA2 = 0.0622563, KmI = 5.2236, Vmax = 23.9471, KmS1 = 0.132532, KmS2 = 0.00621337, Keq = 360000, KmP1 = 15.4053, KmP2 = 1.47089
   KEGG K00016, KEGG K003778
21. pfl: CoA [Intracellular] + pyruvate [Intracellular] <=> formate [Extracellular] + acetyl-CoA [Intracellular]
   modifier: triose-P [Intracellular] (lowers the rate)
   rate = function_9(KmI, species_3, Vmax, species_6, KmS1, species_13, KmS2, Keq, KmP1, KmP2, species_7, species_23)
   with KmI = 2.66561, Vmax = 28.1293, KmS1 = 25.653, KmS2 = 0.00391879, Keq = 650, KmP1 = 0.484717, KmP2 = 73.6319
   KEGG K00656

Functions
- function_2(S1, KmS1, S2, KmS2, P1, KmP1, P2, KmP2, Vmax) = Vmax * S1 / KmS1 * S2 / KmS2 / ((1 + S1 / KmS1) * (1 + S2 / KmS2) + (1 + P1 / KmP1) * (1 + P2 / KmP2) - 1)
- function_4(S, KmS, P1, KmP1, P2, KmP2, A, KmA, Vmax) = A / (KmA + A) * Vmax * S / KmS / (S / KmS + (1 + P1 / KmP1) * (1 + P2 / KmP2))
- function_12(substrate, Shalve, V, h) = V * substrate^h / (Shalve^h + substrate^h)
- function_18(Vmax, S, KmS, P, KmP) = Vmax * S / KmS / (1 + S / KmS + P / KmP)
- diffusion(k, S, P) = k * (S - P)
- function_15(KmI, Ivar, Vmax, S, KmS, P, KmP) = KmI / (KmI + Ivar) * Vmax * S / KmS / (1 + S / KmS + P / KmP)
- function_17(KmI, Ivar, A, KmA, Vmax, S, KmS, P1, KmP1, P2, KmP2) = KmI / (KmI + Ivar) * A / (KmA + A) * Vmax * S / KmS / (S / KmS + (1 + P1 / KmP1) * (1 + P2 / KmP2))
- function_19(Vmax, S1, KmS1, S2, KmS2, P1, KmP1, P2, KmP2) = Vmax * S1 / KmS1 * S2 / KmS2 / ((1 + S1 / KmS1) * (1 + S2 / KmS2) + (1 + P1 / KmP1) * (1 + P2 / KmP2 + (P2 / KmP2)^2) - 1)
- function_13(KmI, Ivar, A, KmA, Vmax, S, P, KmS, KmP) = KmI / (KmI + Ivar) * A / (KmA + A) * Vmax * (S - P) / (1 + S / KmS + P / KmP)
- function_6(Vmax, S1, KmS1, S2, KmS2, Keq, KmP1, KmP2, P1, P2) = (Vmax * S1 / KmS1 * S2 / KmS2 - Vmax / Keq * KmP1 * KmP2 / (KmS1 * KmS2) * P1 / KmP1 * P2 / KmP2) / ((1 + S1 / KmS1) * (1 + S2 / KmS2) + (1 + P1 / KmP1) * (1 + P2 / KmP2) - 1)
- function_3(Vmax, S1, KmS1, Keq, KmP1, P1, P2) = (Vmax * S1 / KmS1 - Vmax / Keq * KmP1 * KmP1 / KmS1 * P1 / KmP1 * P2 / KmP1) / (1 + S1 / KmS1 + P1 / KmP1 + (P1 / KmP1)^2)
- function_9(KmI, Ivar, Vmax, S1, KmS1, S2, KmS2, Keq, KmP1, KmP2, P1, P2) = KmI / (Ivar + KmI) * (Vmax * S1 / KmS1 * S2 / KmS2 - Vmax / Keq * KmP1 * KmP2 / (KmS1 * KmS2) * P1 / KmP1 * P2 / KmP2) / ((1 + S1 / KmS1) * (1 + S2 / KmS2) + (1 + P1 / KmP1) * (1 + P2 / KmP2) - 1)
- function_7(KmI, Ivar, A, KmA, Vmax, S1, KmS1, S2, KmS2, Keq, KmP1, KmP2, P1, P2) = KmI / (KmI + Ivar) * A / (KmA + A) * (Vmax * S1 / KmS1 * S2 / KmS2 - Vmax / Keq * KmP1 * KmP2 / (KmS1 * KmS2) * P1 / KmP1 * P2 / KmP2) / ((1 + S1 / KmS1) * (1 + S2 / KmS2) + (1 + P1 / KmP1) * (1 + P2 / KmP2) - 1)
- function_16(S1, KmS1, S2, KmS2, P1, KmP1, P2, KmP2, KmI, Ivar, A, KmA, Vmax) = KmI / (KmI + Ivar) * A / (KmA + A) * Vmax * S1 / KmS1 * S2 / KmS2 / ((1 + S1 / KmS1) * (1 + S2 / KmS2) + (1 + P1 / KmP1) * (1 + P2 / KmP2) - 1)
- function_14(KmI1, I1, KmI2, I2, Vmax, S1, KmS1, S2, KmS2, P1, KmP1, P2, KmP2) = KmI1 / (KmI1 + I1) * KmI2 / (KmI2 + I2) * Vmax * S1 / KmS1 * S2 / KmS2 / ((1 + S1 / KmS1) * (1 + S2 / KmS2) + (1 + P1 / KmP1) * (1 + P2 / KmP2) - 1)
- function_5(KmI, Ivar, Vmax, S1, KmS1, S2, KmS2, S3, KmS3, Keq, KmP1, KmP2, P1, P2) = KmI / (KmI + Ivar) * (Vmax * S1 / KmS1 * S2 / KmS2 * S3 / KmS3 - Vmax / Keq * KmP1 * KmP2 / (KmS1 * KmS2 * KmS3) * P1 / KmP1 * P2 / KmP2) / ((1 + S1 / KmS1) * (1 + S2 / KmS2) * (1 + S3 / KmS3) + (1 + P1 / KmP1) * (1 + P2 / KmP2) - 1)
- function_8(A1, KmA1, A2, KmA2, KmI, Ivar, Vmax, S1, KmS1, S2, KmS2, Keq, KmP1, KmP2, P1, P2) = A1 / (KmA1 + A1) * A2 / (KmA2 + A2) * KmI / (KmI + Ivar) * (Vmax * S1 / KmS1 * S2 / KmS2 - Vmax / Keq * KmP1 * KmP2 / (KmS1 * KmS2) * P1 / KmP1 * P2 / KmP2) / ((1 + S1 / KmS1) * (1 + S2 / KmS2) + (1 + P1 / KmP1) * (1 + P2 / KmP2) - 1)
- function_1(Vmax, S1, KmS1, S2, KmS2, S3, KmS3, P1, KmP1, P2, KmP2, P3, KmP3) = Vmax * S1 / KmS1 * S2 / KmS2 * S3 / KmS3 / ((1 + S1 / KmS1) * (1 + S2 / KmS2) * (1 + S3 / KmS3) + (1 + P1 / KmP1) * (1 + P2 / KmP2) * (1 + P3 / KmP3) - 1)
- function_11(KmI, Ivar, Vmax, S1, KmS1, S2, KmS2, S3, P1, KmP1, P2, KmP2, P4, KmP4) = KmI / (KmI + Ivar) * Vmax * S1 / KmS1 * S2 / KmS2 * S3 / KmS2 / ((1 + S1 / KmS1) * (1 + S2 / KmS2 + (S2 / KmS2)^2) + (1 + P1 / KmP1) * (1 + P2 / KmP2 + (P2 / KmP2)^2) * (1 + P4 / KmP4) - 1)
- function_10(KmI, Ivar, Vmax, S1, KmS1, S2, KmS2, S3, KmS3, P1, KmP1, P2, KmP2, P3, kmP3) = KmI / (KmI + Ivar) * Vmax * S1 / KmS1 * S2 / KmS2 * S3 / KmS3 / ((1 + S1 / KmS1) * (1 + S2 / KmS2) * (1 + S3 / KmS3) + (1 + P1 / KmP1) * (1 + P2 / KmP2) * (1 + P3 / kmP3) - 1)

Parameters
parameter_1 (ATP_ADP_sum) = 5; species10init = 0.172

Initial assignments
- species_9 = parameter_1 - species10init
- species_10 = species10init